# FAM83G
Type: protein
Organism: Homo sapiens
Identifier: A6ND36
Protein name: Scaffolding CK1 anchoring protein G

Curated causal relations that act on it:
- BMPR1A (Bone morphogenetic protein receptor type-1A) up-regulates the activity of FAM83G by phosphorylation at Ser614 (RRPSVASsVSEEYFE), Ser610 (GPGPRRPsVASSVSE), Ser616 (PSVASSVsEEYFEVR).
  Evidence (PMID 24554596; in vitro): These results indicate that ALK3 phosphorylates PAWS1 predominantly at Ser610 but can also phosphorylate at Ser614 and Ser616 in vitro.  Here, we report the discovery and characterization of PAWS1/FAM83G as a novel SMAD1 interactor. PAWS1 forms a complex with SMAD1 in a SMAD4-independent manner, and BMP signalling induces the phosphorylation of PAWS1 through BMPR1A. The phosphorylation of PAWS1 in response to BMP is essential for activation of the SMAD4-independent BMP target genes NEDD9 and ASNS. Our findings identify PAWS1 as the first non-SMAD substrate for type I BMP receptor kinases and as a novel player in the BMP pathway.
- PRKD1 (Serine/threonine-protein kinase D1) up-regulates the activity of FAM83G by phosphorylation at Ser356 (YALVKAKsVDEIAKI).
  Evidence (PMID 32570757; Cricetulus griseus): Taken together, these data demonstrate that FAM83G S356 phosphorylation modulates HSP27 phosphorylation and apoptosis regulation and that HSP27 is a counterpart of FAM83G. an active form of PKD1/PKCm could phosphorylate the FAM83G peptide, including the S356 portion. We also demonstrated that the phosphorylation of the FAM83G S356 residue was required for the reduction of the live cell number, as the CHO cells were unaffected upon the overexpression of a FAM83G S356A mutant resistant to S356 phosphorylation.